Ribose-5-phosphate isomerase (gene RPIA, UniProt P49247, HMDBP01611, locus 2p11.2); also called Phosphoriboisomerase

Organism: Homo sapiens
Type: enzyme
EC: 5.3.1.6
General function: Involved in ribose-5-phosphate isomerase activity
Domains: Rib_5-P_isom_A (PF06026)

Reactions
D-Ribose 5-phosphate = D-Ribulose 5-phosphate (experimental data; R01056)

Pathways
Glucose-6-phosphate dehydrogenase deficiency (SMP00518); Pentose phosphate pathway (map00030); pentose phosphate pathway; Ribose-5-phosphate isomerase deficiency (SMP00519); Transaldolase deficiency (SMP00520); Warburg Effect (SMP00654)

Associated metabolites
D-Ribulose 5-phosphate; D-Ribose 5-phosphate; Angiotensin II

Gene Ontology
Biological process: ribose phosphate metabolic process; pentose-phosphate shunt, non-oxidative branch
Cellular component: cytosol
Function: ribose-5-phosphate isomerase activity; isomerase activity; intramolecular oxidoreductase activity; intramolecular oxidoreductase activity, interconverting aldoses and ketoses; catalytic activity
Molecular function: ribose-5-phosphate isomerase activity; monosaccharide binding
Process: metabolic process; small molecule metabolic process; alcohol metabolic process; monosaccharide metabolic process; pentose-phosphate shunt, non-oxidative branch; pentose metabolic process

References
PMID 15489334, PMID 7758956, PMID 14988808